Betaine biosynthesis via choline pathway in Staphylococcus aureus (strain N315)

Class: Amine and polyamine biosynthesis

Sub-pathway: betaine aldehyde from choline (cytochrome c reductase route)
Step 1 of 1: Oxygen-dependent choline dehydrogenase, gene betA (SA2405), UniProt P60337, EC 1.1.99.1, 1.2.1.8
  choline + A = betaine aldehyde + AH2 [RHEA:17433]
  betaine aldehyde + NAD(+) + H2O = glycine betaine + NADH + 2 H(+) [RHEA:15305]
  Cofactors: FAD
  Function: Involved in the biosynthesis of the osmoprotectant glycine betaine. Catalyzes the oxidation of choline to betaine aldehyde and betaine aldehyde to glycine betaine at the same rate.
  Evidence for the pathway: by sequence model
